PCSK6: innate immunity interactions
Curated in InnateDB. Organism: Homo sapiens.

- PCSK6 cleaves FLG (protein cleavage; PCSK6 as enzyme, FLG as enzyme target). cleavage assay, fibroblast, kidney, PMID 11380615